Bisphenol A degradation pathway (EAWAG Biocatalysis/Biodegradation Database)

Bisphenol A is widely used as a monomer for the production of polymers, such as epoxy resins and polycarbonate plastics. These plastics are used in many food and drink packaging applications. When the resins are inert materials, they are commonly used as lacquers to coat metal products such as food cans, bottle tops and water supply pipes. More information on this compound can be found at the Bisphenol A website from the Bisphenol A Global Industry Group and the Bisphenol A page at the Hormone Disrupting Compounds site.
Bisphenol A is metabolized by a Gram-negative aerobic bacterium (strain MV1) via a novel pathway involving oxidative skeletal rearrangement. The metabolism involves two primary pathways: a minor pathway, in which Bisphenol A is first oxidized to a triol, and a major pathway, in which Bisphenol A is metabolized to form the intermediates 4-hydroxybenzoate and 4-hydroxyacetophenone that are converted to carbon dioxide and biomass (Spivack et al., 1994).
Sphingobium xenophagium Bayram and Sphingomonas sp. strain TTNP3 can metabolize bisphenol A by an ipso-substitution mechanism that involves ring hydroxylation at the site of the substituent. This proposed hydroxylation product can be cleaved to form hydroquinone and a proposed 2-(4-hydroxyphenyl)-isopropyl cation. The cation can be transformed to 4-(2-hydroxypropan-2-yl)phenol, which can eliminate water to form 4-isopropenylphenol. 4-Isopropenylphenol can be reduced to 4-isopropylphenol. These are the reactions found in both organisms. There are other possible routes (not shown here), including formation of a 2-(4-hydroxyphenyl)-isopropyl anion instead of the cation, to the above products, and other side reactions occur in one organism or the other (Gabriel et al., 2007, Kolvenbach et al., 2007).
Sphingobium fuliginis TIK-1 can metabolize and grow on 4-isopropylphenol. S. fuliginis is proposed to hydroxylate 4-ispropylphenol to 4-isopropylcatechol, which is metabolized by a meta-cleavage pathway. 3-Methyl-2-butanone was the major degradation product observed (Toyama et al., 2010).
The following is a text-format Bisphenol A pathway map. Organisms which can initiate the pathway are given, but other organisms may also carry out later steps. Follow the links for more information on compounds or reactions.

Reactions in order from the starting compound:
1. bisphenol A hydroxylase B (EC 1.14.13.-): Bisphenol A (CC(C)(c1ccc(O)cc1)c1ccc(O)cc1) + NADH + H+ + O2 => 1,2-bis(4-Hydroxyphenyl)-2-propanol (CC(O)(Cc1ccc(O)cc1)c1ccc(O)cc1) + NAD+ + H2O; via [Phenonium ion]; rule bt0225: Bisphenol A derivative to 1,2-bis(4-Hydroxyphenyl)-2-propanol derivative; reference: Spivack J, Leib TK, Lobos JH. J Biol Chem (1994) 269(10): 7323-9.
2. bisphenol A hydroxylase A (EC 1.14.13.-): Bisphenol A (CC(C)(c1ccc(O)cc1)c1ccc(O)cc1) + NADH + H+ + O2 => 2,2-bis(4-Hydroxyphenyl)-1-propanol (CC(CO)(c1ccc(O)cc1)c1ccc(O)cc1) + NAD+ + H2O; via [Phenonium ion]; rule bt0332: aliphatic Methyl [H0] to primary Alcohol; reference: Spivack J, Leib TK, Lobos JH. J Biol Chem (1994) 269(10): 7323-9.
3. bisphenolA 1-monooxygenase (EC 1.14.-.-): Bisphenol A (CC(C)(c1ccc(O)cc1)c1ccc(O)cc1) + O2 + NADPH + 2H+ + H2O => Hydroquinone (Oc1ccc(O)cc1) + 4-(2-Hydroxypropan-2-yl)phenol (CC(C)(O)c1ccc(O)cc1) + H2O + NADP+ + H+; via [2-(4-Hydroxyphenyl)-isopropyl cation]; rule bt0436: 4-substituted Phenol to Hydroquinone + primary Alcohol; reference: Gabriel FL, Cyris M, Giger W, Kohler HP. Chem Biodivers (2007) 4(9): 2123-37.
4. 1,2-bis(4-hydroxyphenyl)-2-proponol dehydratase (EC 4.2.1.-): 1,2-bis(4-Hydroxyphenyl)-2-propanol (CC(O)(Cc1ccc(O)cc1)c1ccc(O)cc1) => 4,4'-Dihydroxy-alpha-methylstilbene (C\C(=C/c1ccc(O)cc1)c1ccc(O)cc1) + H2O; rule bt0226: 1,2-bis(4-Hydroxyphenyl)-2-propanol derivative to 4,4'-Dihydroxy-alpha-methylstilbene derivative; reference: Spivack J, Leib TK, Lobos JH. J Biol Chem (1994) 269(10): 7323-9.
5. no enzyme named: 2,2-bis(4-Hydroxyphenyl)-1-propanol (CC(CO)(c1ccc(O)cc1)c1ccc(O)cc1) + H2O => 2,2-bis(4-Hydroxyphenyl)-1-propanoate (CC(C([O-])=O)(c1ccc(O)cc1)c1ccc(O)cc1) + 2H+ + 2e- + 2H+ + 2e-; via [2,2-bis(4-Hydroxyphenyl)-1-propanal]; rule bt0001: primary Alcohol to Aldehyde; rule bt0003: Aldehyde to Carboxylate; reference: Spivack J, Leib TK, Lobos JH. J Biol Chem (1994) 269(10): 7323-9.
6. 2,2-bis(4-hydroxyphenyl)-1-propanol hydroxylase (EC 1.14.13.-): 2,2-bis(4-Hydroxyphenyl)-1-propanol (CC(CO)(c1ccc(O)cc1)c1ccc(O)cc1) + NADH + H+ + O2 => 2,3-bis(4-Hydroxyphenyl)-1,2-propanediol (OCC(O)(Cc1ccc(O)cc1)c1ccc(O)cc1) + NAD+ + H2O; rule bt0225: Bisphenol A derivative to 1,2-bis(4-Hydroxyphenyl)-2-propanol derivative; reference: Spivack J, Leib TK, Lobos JH. J Biol Chem (1994) 269(10): 7323-9.
7. 4-(2-hydroxypropan-2-yl)phenol dehydratase (EC 4.2.1.-): 4-(2-Hydroxypropan-2-yl)phenol (CC(C)(O)c1ccc(O)cc1) => 4-iso-Propenylphenol (CC(=C)c1ccc(O)cc1) + H2O; reference: Gabriel FL, Cyris M, Giger W, Kohler HP. Chem Biodivers (2007) 4(9): 2123-37.
8. 4,4'-dihydroxy-alpha-methylstilbene dioxygenase (EC 1.3.-.-): 4,4'-Dihydroxy-alpha-methylstilbene (C\C(=C/c1ccc(O)cc1)c1ccc(O)cc1) + O2 => 4-Hydroxybenzaldehyde (Oc1ccc(C=O)cc1) + 4-Hydroxyacetophenone (CC(=O)c1ccc(O)cc1) + 2H+ + 2e-; rule bt0173: Stilbene derivative to Aldo/Keto derivative + Aldo/Keto derivative; reference: Spivack J, Leib TK, Lobos JH. J Biol Chem (1994) 269(10): 7323-9.
9. 2,3-bis(4-hydroxyphenyl)-1,2-propanediol dioxygenase (EC 1.13.-.-): 2,3-bis(4-Hydroxyphenyl)-1,2-propanediol (OCC(O)(Cc1ccc(O)cc1)c1ccc(O)cc1) + O2 => 4-Hydroxyphenacyl alcohol (OCC(=O)c1ccc(O)cc1) + 4-Hydroxybenzoate (Oc1ccc(cc1)C([O-])=O) + 2H+ + 2e-; reference: Spivack J, Leib TK, Lobos JH. J Biol Chem (1994) 269(10): 7323-9.
10. 4-iso-propenylphenol reductase (EC 1.3.-.-): 4-iso-Propenylphenol (CC(=C)c1ccc(O)cc1) + 2H+ + 2e- => 4-iso-Propylphenol (CC(C)c1ccc(O)cc1); rule bt0291: Alkene to Alkane; reference: Gabriel FL, Cyris M, Giger W, Kohler HP. Chem Biodivers (2007) 4(9): 2123-37.
11. 2,4'-dihydroxyacetophenone dioxygenase (EC 1.13.11.41): 4-Hydroxyphenacyl alcohol (OCC(=O)c1ccc(O)cc1) + O2 => 4-Hydroxybenzoate (Oc1ccc(cc1)C([O-])=O) + Formate; reference: Hopper DJ, Kaderbhai MA. Biochem J (1999) 344 Pt 2: 397-402.
12. 4-iso-propylphenol 2-monooxygenase (EC 1.14.-.-): 4-iso-Propylphenol (CC(C)c1ccc(O)cc1) + O2 + 2H+ + 2e- => 4-iso-Propylcatechol (CC(C)c1ccc(O)c(O)c1) + H2O; rule bt0014: 1-Hydroxy-2-unsubstituted aromatic to 1,2-Dihydroxyaromatic; reference: Gabriel FL, Cyris M, Giger W, Kohler HP. Chem Biodivers (2007) 4(9): 2123-37.
13. no enzyme named: 4-iso-Propylcatechol (CC(C)c1ccc(O)c(O)c1) => Pyruvate (CC(=O)C([O-])=O) + 3-Methyl-2-butanone (CC(C)C(C)=O); rule bt0351: vic-Dihydroxybenzenoid to 2-Oxopent-4-enoate derivative + Carboxylate; rule bt0352: 2-Oxopent-4-enoate derivative to Pyruvate derivative + Acetaldehyde or Ketone; reference: Toyama T, Momotani N, Ogata Y, Miyamori Y, Inoue D, Sei K, Mori K, Kikuchi S, Ike M. Appl Environ Microbiol (2010) 76(20): 6733-40.

Text map:
                             Bisphenol A <------------ from the Tetrabromobisphenol A Pathway ------------>  Bisphenol A
                  Gram- aerobic bacterium strain MV1                                                Sphingobium xenophagum Bayram
                                 |                                                                  Sphingomonas sp. strain TTNP3
                                 |                                                                               |
                                 |                                                                               |
                   +-------------+-------------+                                                                 |
                   |                           |                                                                 |
       bisphenol A |                           | bisphenol A                                                     | bisphenol A
     hydroxylase B |                           | hydroxylase A                                                   | 1-monooxygenase
                   |                           |                                                                 |
                   v                           v                                                    +------------+-------------+
        1,2-bis(4-Hydroxyphenyl)    2,2-bis(4-Hydroxyphenyl)                                        |                          |
             -2-propanol                  1-propanol----------------------+                         |                          |
                   |                           |                          |                         |                          |
 1,2-bis(4-Hydroxy |                           |                          | 2,2-bis(4-Hydroxy-      |                          |
   -phenyl)-2-pro- |                           v A                        | phenyl)-1-propanol      |                          |
 panol dehydratase |                           |                          | hydroxylase             |                          |
                   |                           |                          |                         |                          |
                   v                           v                          v                         v                          v
          4,4'-Dihydroxy-alpha      2,2-bis(4-Hydroxyphenyl)   2,3-bis(4-Hydroxyphenyl)        Hydroquinone          [2-(4-Hydroxyphenyl)-]
           -methylstilbene               1-propanoate              -1,2-propanediol                    |              [isopropyl cation]
                   |                                                      |                            |                       |
   4,4'-dihydroxy- |                                                      | 2,3-bis(4-hydroxyphenyl)   v                       |
 alpha-methylstil- |                                                      | -1,2-propanediol         to the                    |
  bene dioxygenase |                                                      | dioxygenase        Nitrophenol Pathway             |
                   |                                                      |                                                    v
         +---------+---------+                              +-------------+-------------+                          4-(2-Hydroxypropan-2-yl)-
         |                   |                              |                           |                                    phenol
         |                   |                              |                           |                                      |
         |                   |                              |                           |                                      | 4-(2-hydroxypropan-2-yl)-
         v                   v                              v                           v                                      | phenol dehydratase
     4-Hydroxy-          4-Hydroxy-                     4-Hydroxy-              4-Hydroxyphenacyl                              |
    benzaldehyde        acetophenone                     benzoate <----------------- alcohol                                   v
         |                   |                              |      2,4'-dihydroxy-                                    4-iso-Propenylphenol
         |                   |                              |      acetophenone                                                |
         |                   |                              |      dioxygenase                                                 | 4-iso-Propenylphenol
         |                   |                              |                                                                  | reductase
         v                   v                              v                                                                  |
       to the              to the                         to the                                                               v
 Toluene Pathway   4-Hydroxyacetophenone             Vanillin Pathway                                                  4-iso-Propylphenol
                          Pathway                                                                                  Sphingobium fuliginis TIK-1
                                                                                                                               |
                                                                                                                               | 4-iso-Propylphenol
                                                                                                                               | 2-monooxygenase
                                                                                                                               |
                                                                                                                               v
                                                                                                                      4-iso-Propylcatechol
                                                                                                                               |
                                                                                                                               |
                                                                                                                               v B
                                                                                                                               |
                                                                                                                               |
                                                                                                                   +-----------+-----------+
                                                                                                                   |                       |
                                                                                                                   |                       |
                                                                                                                   |                       |
                                                                                                                   v                       v
                                                                                                               [Pyruvate]         3-Methyl-2-butanone
                                                                                                                   |
                                                                                                                   |
                                                                                                                   |
                                                                                                                   v
                                                                                                             Intermediary
                                                                                                              Metabolism
                                                                                                                (KEGG)